Reaction: NADP(+) + O-(S-hexadecanoylpantetheine-4'-phosphoryl)-L-serine residue = trans-Hexadec-2-enoyl-[acp] + NADPH
Not balanced or not checked.
Compounds:
- NADP(+) (MNXM5; chebi:58349), C21H25N7O17P3, charge -3, SMILES NC(=O)C1=CC=C[N+]([C@@H]2O[C@H](COP(=O)([O-])OP(=O)([O-])OC[C@H]3O[C@@H](N4C=NC5=C4N=CN=C5N)[C@H](OP(=O)([O-])[O-])[C@@H]3O)[C@@H](O)[C@H]2O)=C1
- O-(S-hexadecanoylpantetheine-4'-phosphoryl)-L-serine residue (MNXM728537; chebi:78483), C30H55N3O9PS*2, charge -1, SMILES [*]N[C@@H](COP(=O)([O-])OCC(C)(C)[C@@H](O)C(=O)NCCC(=O)NCCSC(=O)CCCCCCCCCCCCCCC)C([*])=O
- trans-Hexadec-2-enoyl-[acp] (MNXM728711; chebi:10729), C16H29OS*, charge 0, SMILES [*]SC(=O)/C=C/CCCCCCCCCCCCC
- NADPH (MNXM738702; chebi:57783), C21H26N7O17P3, charge -4, SMILES NC(=O)C1=CN([C@@H]2O[C@H](COP(=O)([O-])OP(=O)([O-])OC[C@H]3O[C@@H](N4C=NC5=C4N=CN=C5N)[C@H](OP(=O)([O-])[O-])[C@@H]3O)[C@@H](O)[C@H]2O)C=CC1

The same reaction in each source database:
- ModelSEED: NADPH + H+ + (2E)-Hexadecenoyl-[acp] = NADP + Palmitoyl-ACP

Names: trans hexadecenoyl-[acp] reductase (NADPH, B-specific); RXN-9542.c; enoyl-[acyl-carrier-protein] reductase (NADPH) (n-C16:0); R_EAR160y; enoyl-[acyl-carrier-protein] reductase (NADPH, Si-specific); enoyl-[acyl-carrier-protein] reductase (NADPH, Re-specific)
EC numbers: 1.3.1.10 (enoyl-[acyl-carrier-protein] reductase (NADPH, Si-specific)); 1.3.1.39 (enoyl-[acyl-carrier-protein] reductase (NADPH, Re-specific))
Source identifiers: ModelSEED rxn08393, ModelSEED rxn34712
MetaNetX MNXR135782
